Pathway figure: Antiviral role of ubiquitination in enterovirus infection
Paper: Role of protein Post-translational modifications in enterovirus infection. Xiaohui Zhao, et al. Front Microbiol. 2024;15(NA). PMC11002909, F2
Possible Homo sapiens genes, matched automatically to the figure's text: TRIM7, MAVS, TRIM38, IRF3, TRIM21, TRIM25, ARRDC4, TRIM65

Caption: The antiviral role of ubiquitination in enterovirus infection. (A) TRIM7 recognizes the C-terminal region of 2C via the PRY-SPRY domain, thereby mediating degradation of the 2 BC (Change 2C into 2 BC) protein to inhibit enterovirus replication. (B) TRIM38 disrupts EV71 infection by ubiquitinating cellular proteins that regulate immune signaling pathways or their interactions with viral proteins. (C) TRIM21 mediates the enhancement of type I interferon signaling by interacting with mitochondrial anti-viral signaling protein to catalyze the K27-linked polyubiquitination of mitochondrial anti-viral signaling protein, which inhibits CVB3 infection. (D) TRIM25 mediates RIG-I ubiquitination and restores RIG-I expression and IFN-β production to prevent enterovirus infection. (E) EV71 infection induces ARRDC4 expression Subsequently, ARRDC4 interacts with MDA5 and recruits TRIM65 to increase MDA5 K63 ubiquitination, leading to the activation of the innate signaling pathway; thus, inhibiting EV71 infection
